Magnetite Nanoparticles (part 2 of 2)
Homo sapiens, Comparative Toxicogenomics Database, MeSH D058185

- [Magnetite Nanoparticles co-treated with TNF protein] results in increased expression of IL1B mRNA (PMID 30096344)
- [Succimer co-treated with Magnetite Nanoparticles] results in increased expression of IL1B mRNA (PMID 26378955)
- [Magnetite Nanoparticles co-treated with TNF protein] results in increased expression of IL6 mRNA (PMID 30096344)
- [Magnetite Nanoparticles co-treated with TNF protein] results in increased expression of IRAK2 mRNA (PMID 30096344)
- [Succimer co-treated with Magnetite Nanoparticles] results in increased expression of IRF7 mRNA (PMID 26378955)
- [Succimer co-treated with Magnetite Nanoparticles] results in increased expression of ISG20 mRNA (PMID 26378955)
- [Succimer co-treated with Magnetite Nanoparticles] results in increased expression of ITGAM mRNA (PMID 26378955)
- [Succimer co-treated with Magnetite Nanoparticles] results in increased expression of ITGAX mRNA (PMID 26378955)
- [Succimer co-treated with Magnetite Nanoparticles] results in decreased expression of ITGB5 mRNA (PMID 26378955)
- [Succimer co-treated with Magnetite Nanoparticles] results in increased expression of ITPR1 mRNA (PMID 26378955)
- [Succimer co-treated with Magnetite Nanoparticles] results in decreased expression of JAG1 mRNA (PMID 26378955)
- [Succimer co-treated with Magnetite Nanoparticles] results in increased expression of JAZF1 mRNA (PMID 26378955)
- [Succimer co-treated with Magnetite Nanoparticles] results in decreased expression of KAT14 mRNA (PMID 26378955)
- [Succimer co-treated with Magnetite Nanoparticles] results in increased expression of KDM4C mRNA (PMID 26378955)
- [Succimer co-treated with Magnetite Nanoparticles] results in decreased expression of KIT mRNA (PMID 26378955)
- [Succimer co-treated with Magnetite Nanoparticles] results in increased expression of KLF4 mRNA (PMID 26378955)
- [Succimer co-treated with Magnetite Nanoparticles] results in increased expression of LFNG mRNA (PMID 26378955)
- [Succimer co-treated with Magnetite Nanoparticles] results in increased expression of LHX2 mRNA (PMID 26378955)
- [Succimer co-treated with Magnetite Nanoparticles] results in increased expression of LIG4 mRNA (PMID 26378955)
- [Succimer co-treated with Magnetite Nanoparticles] results in increased expression of LMLN mRNA (PMID 26378955)
- [Magnetite Nanoparticles co-treated with TNF protein] results in increased expression of LTB mRNA (PMID 30096344)
- [Succimer co-treated with Magnetite Nanoparticles] results in increased expression of LY96 mRNA (PMID 26378955)
- [Succimer co-treated with Magnetite Nanoparticles] results in increased expression of MAP3K2 mRNA (PMID 26378955)
- [Succimer co-treated with Magnetite Nanoparticles] results in increased expression of MATR3 mRNA (PMID 26378955)
- [Magnetite Nanoparticles co-treated with TNF protein] results in increased expression of MCL1 mRNA (PMID 30096344)
- [Succimer co-treated with Magnetite Nanoparticles] results in increased expression of MGAT4A mRNA (PMID 26378955)
- [Succimer co-treated with Magnetite Nanoparticles] results in decreased expression of MGAT5B mRNA (PMID 26378955)
- [Magnetite Nanoparticles co-treated with TNF protein] results in increased expression of MMP9 mRNA (PMID 30096344)
- [Succimer co-treated with Magnetite Nanoparticles] results in increased expression of MMP9 mRNA (PMID 26378955)
- [Succimer co-treated with Magnetite Nanoparticles] results in increased expression of MT2A mRNA (PMID 26378955)
- [Succimer co-treated with Magnetite Nanoparticles] results in increased expression of MTF1 mRNA (PMID 26378955)
- [Succimer co-treated with Magnetite Nanoparticles] results in increased expression of MYB mRNA (PMID 26378955)
- [Magnetite Nanoparticles co-treated with TNF protein] results in increased expression of MYD88 mRNA (PMID 30096344)
- [Succimer co-treated with Magnetite Nanoparticles] results in increased expression of NAIP mRNA (PMID 26378955)
- [Succimer co-treated with Magnetite Nanoparticles] results in increased expression of NEK2 mRNA (PMID 26378955)
- [Succimer co-treated with Magnetite Nanoparticles] results in increased expression of NEK3 mRNA (PMID 26378955)
- [Succimer co-treated with Magnetite Nanoparticles] results in increased expression of NFE2L2 mRNA (PMID 26378955)
- [Magnetite Nanoparticles co-treated with TNF protein] results in increased expression of NFKB1 mRNA (PMID 30096344)
- [Magnetite Nanoparticles co-treated with TNF protein] results in increased expression of NFKB2 mRNA (PMID 30096344)
- [Magnetite Nanoparticles co-treated with TNF protein] results in increased expression of NFKBIA mRNA (PMID 30096344)
- Magnetite Nanoparticles results in decreased susceptibility to [TNF protein results in increased degradation of NFKBIA protein] (PMID 21761924)
- [Succimer co-treated with Magnetite Nanoparticles] results in increased expression of NFX1 mRNA (PMID 26378955)
- [Succimer co-treated with Magnetite Nanoparticles] results in increased expression of NLRC4 mRNA (PMID 26378955)
- [Succimer co-treated with Magnetite Nanoparticles] results in increased expression of NNMT mRNA (PMID 26378955)
- [Succimer co-treated with Magnetite Nanoparticles] results in decreased expression of NPAS2 mRNA (PMID 26378955)
- [Succimer co-treated with Magnetite Nanoparticles] results in increased expression of NPTX1 mRNA (PMID 26378955)
- [Succimer co-treated with Magnetite Nanoparticles] results in increased expression of NQO1 mRNA (PMID 26378955)
- [Succimer co-treated with Magnetite Nanoparticles] results in decreased expression of NR1D2 mRNA (PMID 26378955)
- [Succimer co-treated with Magnetite Nanoparticles] results in increased expression of NRP1 mRNA (PMID 26378955)
- [Succimer co-treated with Magnetite Nanoparticles] results in increased expression of NRXN3 mRNA (PMID 26378955)
- [Succimer co-treated with Magnetite Nanoparticles] results in increased expression of NUDT11 mRNA (PMID 26378955)
- [Succimer co-treated with Magnetite Nanoparticles] results in increased expression of OAS1 mRNA (PMID 26378955)
- [Succimer co-treated with Magnetite Nanoparticles] results in increased expression of OAS2 mRNA (PMID 26378955)
- [Succimer co-treated with Magnetite Nanoparticles] results in increased expression of OAS3 mRNA (PMID 26378955)
- [Succimer co-treated with Magnetite Nanoparticles] results in decreased expression of PAPPA mRNA (PMID 26378955)
- [Succimer co-treated with Magnetite Nanoparticles] results in increased expression of PARP12 mRNA (PMID 26378955)
- [Succimer co-treated with Magnetite Nanoparticles] results in increased expression of PCBP2 mRNA (PMID 26378955)
- [Succimer co-treated with Magnetite Nanoparticles] results in increased expression of PCGF2 mRNA (PMID 26378955)
- [Succimer co-treated with Magnetite Nanoparticles] results in increased expression of PCGF5 mRNA (PMID 26378955)
- [Succimer co-treated with Magnetite Nanoparticles] results in decreased expression of PDCD6 mRNA (PMID 26378955)
- [Succimer co-treated with Magnetite Nanoparticles] results in increased expression of PDE1A mRNA (PMID 26378955)
- [Succimer co-treated with Magnetite Nanoparticles] results in increased expression of PDE4B mRNA (PMID 26378955)
- [Succimer co-treated with Magnetite Nanoparticles] results in decreased expression of PINK1 mRNA (PMID 26378955)
- [Succimer co-treated with Magnetite Nanoparticles] results in increased expression of PIR mRNA (PMID 26378955)
- [Succimer co-treated with Magnetite Nanoparticles] results in increased expression of PLAU mRNA (PMID 26378955)
- [Succimer co-treated with Magnetite Nanoparticles] results in increased expression of PRDM1 mRNA (PMID 26378955)
- [Succimer co-treated with Magnetite Nanoparticles] results in increased expression of PRDM2 mRNA (PMID 26378955)
- [Succimer co-treated with Magnetite Nanoparticles] results in increased expression of PRIM2 mRNA (PMID 26378955)
- [Succimer co-treated with Magnetite Nanoparticles] results in increased expression of PRKCB mRNA (PMID 26378955)
- [Succimer co-treated with Magnetite Nanoparticles] results in increased expression of PTGS1 mRNA (PMID 26378955)
- [Succimer co-treated with Magnetite Nanoparticles] results in increased expression of PTPN11 mRNA (PMID 26378955)
- [Succimer co-treated with Magnetite Nanoparticles] results in increased expression of PTPN22 mRNA (PMID 26378955)
- [Succimer co-treated with Magnetite Nanoparticles] results in increased expression of QPCT mRNA (PMID 26378955)
- [Succimer co-treated with Magnetite Nanoparticles] results in increased expression of RAB6A mRNA (PMID 26378955)
- [Succimer co-treated with Magnetite Nanoparticles] results in increased expression of RASA2 mRNA (PMID 26378955)
- [Succimer co-treated with Magnetite Nanoparticles] results in increased expression of RC3H2 mRNA (PMID 26378955)
- [Daunorubicin co-treated with Magnetite Nanoparticles] results in decreased expression of RELA protein (PMID 21518493)
- [Magnetite Nanoparticles co-treated with TNF protein] results in increased expression of RELA mRNA (PMID 30096344)
- [Magnetite Nanoparticles co-treated with TNF protein] results in increased expression of RELB mRNA (PMID 30096344)
- [Succimer co-treated with Magnetite Nanoparticles] affects the expression of RHEB mRNA (PMID 26378955)
- [Succimer co-treated with Magnetite Nanoparticles] results in increased expression of RIGI mRNA (PMID 26378955)
- [Succimer co-treated with Magnetite Nanoparticles] results in decreased expression of RIMKLB mRNA (PMID 26378955)
- [Succimer co-treated with Magnetite Nanoparticles] results in increased expression of RNF213 mRNA (PMID 26378955)
- [Succimer co-treated with Magnetite Nanoparticles] results in decreased expression of RNF44 mRNA (PMID 26378955)
- [Succimer co-treated with Magnetite Nanoparticles] results in decreased expression of RPL37 mRNA (PMID 26378955)
- [Succimer co-treated with Magnetite Nanoparticles] affects the expression of RPL37A mRNA (PMID 26378955)
- [Succimer co-treated with Magnetite Nanoparticles] affects the expression of RPS27L mRNA (PMID 26378955)
- [Succimer co-treated with Magnetite Nanoparticles] results in increased expression of RRM2B mRNA (PMID 26378955)
- [Succimer co-treated with Magnetite Nanoparticles] results in increased expression of RSAD2 mRNA (PMID 26378955)
- [Succimer co-treated with Magnetite Nanoparticles] results in decreased expression of RSPO3 mRNA (PMID 26378955)
- [Succimer co-treated with Magnetite Nanoparticles] results in increased expression of RTN1 mRNA (PMID 26378955)
- [Succimer co-treated with Magnetite Nanoparticles] results in increased expression of S100A8 mRNA (PMID 26378955)
- [Succimer co-treated with Magnetite Nanoparticles] results in increased expression of S100A9 mRNA (PMID 26378955)
- [Succimer co-treated with Magnetite Nanoparticles] results in increased expression of SAMHD1 mRNA (PMID 26378955)
- [Succimer co-treated with Magnetite Nanoparticles] results in decreased expression of SAP30L mRNA (PMID 26378955)
- [Succimer co-treated with Magnetite Nanoparticles] results in increased expression of SCAPER mRNA (PMID 26378955)
- [Succimer co-treated with Magnetite Nanoparticles] results in increased expression of SERPINA1 mRNA (PMID 26378955)
- [Succimer co-treated with Magnetite Nanoparticles] results in increased expression of SERPINI1 mRNA (PMID 26378955)
- [Succimer co-treated with Magnetite Nanoparticles] results in decreased expression of SFPQ mRNA (PMID 26378955)
- [Succimer co-treated with Magnetite Nanoparticles] results in increased expression of SLC11A2 mRNA (PMID 26378955)
- [Succimer co-treated with Magnetite Nanoparticles] results in decreased expression of SLC12A3 mRNA (PMID 26378955)
- [Succimer co-treated with Magnetite Nanoparticles] results in increased expression of SLC7A11 mRNA (PMID 26378955)
- [Succimer co-treated with Magnetite Nanoparticles] results in increased expression of SLC8A1 mRNA (PMID 26378955)
- [Succimer co-treated with Magnetite Nanoparticles] results in decreased expression of SMAD6 mRNA (PMID 26378955)
- [Succimer co-treated with Magnetite Nanoparticles] results in decreased expression of SMAD7 mRNA (PMID 26378955)
- [Succimer co-treated with Magnetite Nanoparticles] results in decreased expression of SMAD9 mRNA (PMID 26378955)
- [Succimer co-treated with Magnetite Nanoparticles] results in decreased expression of SMOC1 mRNA (PMID 26378955)
- [Succimer co-treated with Magnetite Nanoparticles] results in increased expression of SNAI2 mRNA (PMID 26378955)
- [Succimer co-treated with Magnetite Nanoparticles] results in increased expression of SNAP23 mRNA (PMID 26378955)
- [Succimer co-treated with Magnetite Nanoparticles] results in increased expression of SOD2 mRNA (PMID 26378955)
- [Succimer co-treated with Magnetite Nanoparticles] results in decreased expression of SPP1 mRNA (PMID 26378955)
- [Succimer co-treated with Magnetite Nanoparticles] results in decreased expression of SPRY2 mRNA (PMID 26378955)
- [Succimer co-treated with Magnetite Nanoparticles] results in increased expression of STAT2 mRNA (PMID 26378955)
- [Succimer co-treated with Magnetite Nanoparticles] results in increased expression of STC2 mRNA (PMID 26378955)
- [Succimer co-treated with Magnetite Nanoparticles] results in decreased expression of SYTL4 mRNA (PMID 26378955)
- [Magnetite Nanoparticles co-treated with TNF protein] results in increased expression of TANK mRNA (PMID 30096344)
- [Succimer co-treated with Magnetite Nanoparticles] results in increased expression of TANK mRNA (PMID 26378955)
- [Succimer co-treated with Magnetite Nanoparticles] results in increased expression of TATDN3 mRNA (PMID 26378955)
- [Succimer co-treated with Magnetite Nanoparticles] results in increased expression of TDO2 mRNA (PMID 26378955)
- [Succimer co-treated with Magnetite Nanoparticles] results in decreased expression of TERT mRNA (PMID 26378955)
- [Succimer co-treated with Magnetite Nanoparticles] results in decreased expression of TGFB1 mRNA (PMID 26378955)
- [Succimer co-treated with Magnetite Nanoparticles] results in decreased expression of TGM5 mRNA (PMID 26378955)
- [Succimer co-treated with Magnetite Nanoparticles] results in increased expression of THAP2 mRNA (PMID 26378955)
- [Succimer co-treated with Magnetite Nanoparticles] results in increased expression of THBS1 mRNA (PMID 26378955)
- [Magnetite Nanoparticles co-treated with TNF protein] results in increased expression of TICAM1 mRNA (PMID 30096344)
- [Succimer co-treated with Magnetite Nanoparticles] results in decreased expression of TIMP3 mRNA (PMID 26378955)
- [Magnetite Nanoparticles co-treated with TNF protein] results in increased expression of TLR3 mRNA (PMID 30096344)
- [Magnetite Nanoparticles co-treated with TNF protein] results in increased expression of TLR7 mRNA (PMID 30096344)
- [Magnetite Nanoparticles co-treated with TNF protein] affects the expression of TNFRSF9 mRNA (PMID 30096344)
- [Magnetite Nanoparticles co-treated with TNF protein] results in increased expression of TNFAIP3 mRNA (PMID 30096344)
- [Magnetite Nanoparticles co-treated with TNF protein] results in increased expression of TNF mRNA (PMID 30096344, 30096344)
- [Magnetite Nanoparticles co-treated with TNF protein] results in increased expression of TNFSF4 mRNA (PMID 30096344)
- [Magnetite Nanoparticles co-treated with TNF protein] results in increased expression of TRADD mRNA (PMID 30096344)
- [Succimer co-treated with Magnetite Nanoparticles] results in increased expression of TNFAIP3 mRNA (PMID 26378955)
- [Succimer co-treated with Magnetite Nanoparticles] results in decreased expression of TNFRSF12A mRNA (PMID 26378955)
- [Succimer co-treated with Magnetite Nanoparticles] results in increased expression of TNFSF10 mRNA (PMID 26378955)
- [Succimer co-treated with Magnetite Nanoparticles] results in increased expression of TNFSF13B mRNA (PMID 26378955)
- [Succimer co-treated with Magnetite Nanoparticles] results in increased expression of TNKS2 mRNA (PMID 26378955)
- [Succimer co-treated with Magnetite Nanoparticles] results in increased expression of TNNC1 mRNA (PMID 26378955)
- [Succimer co-treated with Magnetite Nanoparticles] results in increased expression of TOP2A mRNA (PMID 26378955)
- [Succimer co-treated with Magnetite Nanoparticles] results in decreased expression of TOX2 mRNA (PMID 26378955)
- [Arsenic Trioxide co-treated with Doxorubicin co-treated with Magnetite Nanoparticles analog] affects the expression of TP53 mRNA (PMID 24738333)
- [Arsenic Trioxide co-treated with Doxorubicin co-treated with Magnetite Nanoparticles analog] affects the expression of TP53 protein (PMID 24738333)
- [Daunorubicin co-treated with Magnetite Nanoparticles] results in increased activity of TP53 protein (PMID 21518493)
- [Succimer co-treated with Magnetite Nanoparticles] results in decreased expression of TPD52L1 mRNA (PMID 26378955)
- [Succimer co-treated with Magnetite Nanoparticles] results in increased expression of TRIM22 mRNA (PMID 26378955)
- [Succimer co-treated with Magnetite Nanoparticles] results in increased expression of TRIM29 mRNA (PMID 26378955)
- [Succimer co-treated with Magnetite Nanoparticles] results in increased expression of TRIM4 mRNA (PMID 26378955)
- [Succimer co-treated with Magnetite Nanoparticles] results in increased expression of TRIM5 mRNA (PMID 26378955)
- [Succimer co-treated with Magnetite Nanoparticles] results in increased expression of TRIM59 mRNA (PMID 26378955)
- [Succimer co-treated with Magnetite Nanoparticles] results in increased expression of TSHZ3 mRNA (PMID 26378955)
- [Succimer co-treated with Magnetite Nanoparticles] results in decreased expression of TXN mRNA (PMID 26378955)
- [Succimer co-treated with Magnetite Nanoparticles] results in increased expression of UBE2L6 mRNA (PMID 26378955)
- [Succimer co-treated with Magnetite Nanoparticles] results in increased expression of USP1 mRNA (PMID 26378955)
- [Succimer co-treated with Magnetite Nanoparticles] results in increased expression of USP16 mRNA (PMID 26378955)
- [Succimer co-treated with Magnetite Nanoparticles] results in increased expression of USP47 mRNA (PMID 26378955)
- [Succimer co-treated with Magnetite Nanoparticles] results in increased expression of UTRN mRNA (PMID 26378955)
- [Succimer co-treated with Magnetite Nanoparticles] results in increased expression of UTY mRNA (PMID 26378955)
- [Succimer co-treated with Magnetite Nanoparticles] results in decreased expression of VAV3 mRNA (PMID 26378955)
- [Succimer co-treated with Magnetite Nanoparticles] results in increased expression of VLDLR mRNA (PMID 26378955)
- [Succimer co-treated with Magnetite Nanoparticles] results in increased expression of VTN mRNA (PMID 26378955)
- [Succimer co-treated with Magnetite Nanoparticles] results in increased expression of WBP4 mRNA (PMID 26378955)
- [Succimer co-treated with Magnetite Nanoparticles] results in increased expression of ZBTB43 mRNA (PMID 26378955)
- [Succimer co-treated with Magnetite Nanoparticles] results in increased expression of ZC3H12A mRNA (PMID 26378955)
- [Succimer co-treated with Magnetite Nanoparticles] results in increased expression of ZC3H12C mRNA (PMID 26378955)
- [Succimer co-treated with Magnetite Nanoparticles] results in increased expression of ZCCHC2 mRNA (PMID 26378955)
- [Succimer co-treated with Magnetite Nanoparticles] results in decreased expression of ZCCHC7 mRNA (PMID 26378955)
- [Succimer co-treated with Magnetite Nanoparticles] results in increased expression of ZDHHC21 mRNA (PMID 26378955)
- [Succimer co-treated with Magnetite Nanoparticles] results in increased expression of ZFP36L1 mRNA (PMID 26378955)
- [Succimer co-treated with Magnetite Nanoparticles] results in increased expression of ZFP91 mRNA (PMID 26378955)
- [Succimer co-treated with Magnetite Nanoparticles] results in increased expression of ZFR mRNA (PMID 26378955)
- [Succimer co-treated with Magnetite Nanoparticles] results in decreased expression of ZFYVE16 mRNA (PMID 26378955)
- [Succimer co-treated with Magnetite Nanoparticles] results in increased expression of ZNF117 mRNA (PMID 26378955)
- [Succimer co-treated with Magnetite Nanoparticles] results in increased expression of ZNF146 mRNA (PMID 26378955)
- [Succimer co-treated with Magnetite Nanoparticles] results in increased expression of ZNF165 mRNA (PMID 26378955)
- [Succimer co-treated with Magnetite Nanoparticles] results in increased expression of ZNF253 mRNA (PMID 26378955)
- [Succimer co-treated with Magnetite Nanoparticles] results in increased expression of ZNF280D mRNA (PMID 26378955)
- [Succimer co-treated with Magnetite Nanoparticles] results in decreased expression of ZNF420 mRNA (PMID 26378955)
- [Succimer co-treated with Magnetite Nanoparticles] results in increased expression of ZNF430 mRNA (PMID 26378955)
- [Succimer co-treated with Magnetite Nanoparticles] results in increased expression of ZNF518A mRNA (PMID 26378955)
- [Succimer co-treated with Magnetite Nanoparticles] results in increased expression of ZNF519 mRNA (PMID 26378955)
- [Succimer co-treated with Magnetite Nanoparticles] results in increased expression of ZNF567 mRNA (PMID 26378955)
- [Succimer co-treated with Magnetite Nanoparticles] results in increased expression of ZNF572 mRNA (PMID 26378955)
- [Succimer co-treated with Magnetite Nanoparticles] results in increased expression of ZNF596 mRNA (PMID 26378955)
- [Succimer co-treated with Magnetite Nanoparticles] results in increased expression of ZNF605 mRNA (PMID 26378955)
- [Succimer co-treated with Magnetite Nanoparticles] results in increased expression of ZNF644 mRNA (PMID 26378955)
- [Succimer co-treated with Magnetite Nanoparticles] results in increased expression of ZNF682 mRNA (PMID 26378955)
- [Succimer co-treated with Magnetite Nanoparticles] results in increased expression of ZNF765 mRNA (PMID 26378955)
- [Succimer co-treated with Magnetite Nanoparticles] results in increased expression of ZNF804A mRNA (PMID 26378955)
- [Succimer co-treated with Magnetite Nanoparticles] results in decreased expression of ZNF831 mRNA (PMID 26378955)
- [Succimer co-treated with Magnetite Nanoparticles] results in decreased expression of ZNF836 mRNA (PMID 26378955)
- [Succimer co-treated with Magnetite Nanoparticles] results in increased expression of ZNF93 mRNA (PMID 26378955)
- [Succimer co-treated with Magnetite Nanoparticles] results in increased expression of ZUP1 mRNA (PMID 26378955)

Effects on cell and tissue processes:
- Magnetite Nanoparticles results in decreased cell population proliferation, in Lung, Fibroblasts, Cell Line (PMID 26065626)
- Magnetite Nanoparticles results in increased cellular response to DNA damage stimulus, in Lung, Cell Line, Tumor (PMID 24614527)
- Magnetite Nanoparticles results in decreased glutathione biosynthetic process, in Lung, Fibroblasts, Cell Line (PMID 26065626)
- Magnetite Nanoparticles analog results in increased glutathione peroxidase activity, in Embryonic Structures, Lung, Fibroblasts, Cell Line (PMID 24614527)
- Magnetite Nanoparticles results in increased import across plasma membrane, in Hepatocytes, Cell Line, Tumor (PMID 33554279)
- Magnetite Nanoparticles results in increased lipid catabolic process, in Lung, Fibroblasts, Cell Line (PMID 26065626)
- Magnetite Nanoparticles results in increased negative regulation of cell population proliferation, in Hep G2 Cells (PMID 30096344)
- Magnetite Nanoparticles results in increased negative regulation of cellular metabolic process, in Kidney Tubules, Proximal, Epithelial Cells, Cell Line, Transformed (PMID 34973136)
- Magnetite Nanoparticles results in increased nitric oxide biosynthetic process, in Lung, Fibroblasts, Cell Line (PMID 26065626)
- [Arsenic Trioxide co-treated with Doxorubicin co-treated with Magnetite Nanoparticles analog] results in increased positive regulation of apoptotic process, in B-Lymphocytes, Cell Line, Tumor (PMID 24738333)
- Magnetite Nanoparticles results in decreased positive regulation of apoptotic process, in Mesenchymal Stem Cells, Cells, Cultured (PMID 25532727)
- [Magnetite Nanoparticles co-treated with Oxalic Acid] results in increased positive regulation of cell population proliferation, in HEK293 Cells (PMID 26048074)
- Magnetite Nanoparticles results in decreased positive regulation of mitochondrial membrane potential, in Mesenchymal Stem Cells, Cells, Cultured (PMID 25532727)
- Magnetite Nanoparticles results in decreased positive regulation of mitotic cell cycle, in Mesenchymal Stem Cells, Cells, Cultured (PMID 25532727)
- Magnetite Nanoparticles results in increased reactive oxygen species metabolic process, in Lung, Fibroblasts, Cell Line (PMID 26065626)
- Magnetite Nanoparticles analog results in decreased superoxide dismutase activity, in Lung, Cell Line, Tumor (PMID 24614527)
- Magnetite Nanoparticles analog results in increased superoxide dismutase activity, in Lung, Cell Line, Tumor (PMID 24614527)
- Magnetite Nanoparticles analog results in increased xenobiotic transmembrane transport, in B-Lymphocytes, Cell Line, Tumor (PMID 24738333)
- [Magnetite Nanoparticles analog results in increased xenobiotic transmembrane transport] which results in increased uptake of Doxorubicin, in B-Lymphocytes, Cell Line, Tumor (PMID 24738333)
